# gamma-Terpinene
KEGG compound C09900

Properties
  Formula: C10H16
  Exact mass: 136.1252
  Mol weight: 136.23

Reactions
  Geranyl diphosphate <=> gamma-Terpinene + Diphosphate (R09969, EC 4.2.3.114)

Classification
  Lipids > PR  Prenol lipids > PR01 Isoprenoids > PR0102 C10 isoprenoids (monoterpenes) > PR010209 Menthane monoterpenoids
  Phytochemical compounds > Terpenoids > Monoterpenoids (C10) > Cyclic monoterpenes

Comment
  See alpha-Terpinene

Cross-references
  CAS: 99-85-4
  PubChem: 12086
  LIPIDMAPS: LMPR0102090027
  KNApSAcK: C00003061
  PDB-CCD: 9NI[PDBj]
  NIKKAJI: J4.974C
